One subsystem of iEC55989_1330, a genome-scale metabolic model of Escherichia coli 55989: 333 reactions and 244 genes (part 2 of 2).

reaction | equation | compartment | EC | gene rule | PMID
L-homoserineserine efflux via proton symport | H+ [periplasm] + L-Homoserine [cytosol] => H+ [cytosol] + L-Homoserine [periplasm] | several | - | rhtA or rhtB | -
Isethionate transport via ABC system (periplasm) | ATP [cytosol] + H2O [cytosol] + Isethionic acid [periplasm] => ADP [cytosol] + H+ [cytosol] + Isethionic acid [cytosol] + Phosphate [cytosol] | several | - | (tauA and tauB and tauC) or (ssuA and ssuB and ssuC) | -
Indole transport via proton symport, reversible (periplasm) | H+ [periplasm] + Indole [periplasm] <=> H+ [cytosol] + Indole [cytosol] | several | - | mtr | -
Na+/myo-inositol symporter (periplasm) | Myo-Inositol [periplasm] + Sodium [periplasm] => Myo-Inositol [cytosol] + Sodium [cytosol] | several | - | yidK | -
3-(3-hydroxyphenyl)propionate transport via proton symport, reversible (periplasm) | 3-(3-hydroxy-phenyl)propionate [periplasm] + H+ [periplasm] <=> 3-(3-hydroxy-phenyl)propionate [cytosol] + H+ [cytosol] | several | - | mhpT | -
Inosine transport in via proton symport (periplasm) | H+ [periplasm] + Inosine [periplasm] => H+ [cytosol] + Inosine [cytosol] | several | - | nupG | -
Inosine transport in via proton symport (periplasm) | H+ [periplasm] + Inosine [periplasm] <=> H+ [cytosol] + Inosine [cytosol] | several | - | xapB | -
KDO(2)-lipid IV A transport via ABC system (periplasm) | ATP [cytosol] + H2O [cytosol] + KDO(2)-lipid IV(A) [cytosol] => ADP [cytosol] + H+ [cytosol] + KDO(2)-lipid IV(A) [periplasm] + Phosphate [cytosol] | several | - | msbA | -
L-leucine reversible transport via proton symport (periplasm) | H+ [periplasm] + L-Leucine [periplasm] <=> H+ [cytosol] + L-Leucine [cytosol] | several | - | brnQ | -
Lipoate transport via proton symport (periplasm) | H+ [periplasm] + Lipoate [periplasm] => H+ [cytosol] + Lipoate [cytosol] | several | - | - | -
L-Lyxose transport via proton symport (periplasm) | H+ [periplasm] + L-Lyxose [periplasm] => H+ [cytosol] + L-Lyxose [cytosol] | several | - | rhaT | -
D-Malate transport via proton symport (2 H) (periplasm) | 2 H+ [periplasm] + D-Malate [periplasm] => 2 H+ [cytosol] + D-Malate [cytosol] | several | - | dctA | -
Maltohexaose transport via ABC system (periplasm) | ATP [cytosol] + H2O [cytosol] + Maltohexaose [periplasm] => ADP [cytosol] + H+ [cytosol] + Maltohexaose [cytosol] + Phosphate [cytosol] | several | - | malE and malF and malG and malK | -
Maltopentaose transport via ABC system (periplasm) | ATP [cytosol] + H2O [cytosol] + Maltopentaose [periplasm] => ADP [cytosol] + H+ [cytosol] + Maltopentaose [cytosol] + Phosphate [cytosol] | several | - | malE and malF and malG and malK | -
Maltotriose transport via ABC system (periplasm) | ATP [cytosol] + H2O [cytosol] + Maltotriose [periplasm] => ADP [cytosol] + H+ [cytosol] + Maltotriose [cytosol] + Phosphate [cytosol] | several | 3.6.3 | malE and malF and malG and malK | -
Maltotetraose transport via ABC system (periplasm) | ATP [cytosol] + H2O [cytosol] + Maltotetraose [periplasm] => ADP [cytosol] + H+ [cytosol] + Maltotetraose [cytosol] + Phosphate [cytosol] | several | 3.6.3 | malE and malF and malG and malK | -
Maltose transport via ABC system (periplasm) | ATP [cytosol] + H2O [cytosol] + Maltose [periplasm] => ADP [cytosol] + H+ [cytosol] + Maltose [cytosol] + Phosphate [cytosol] | several | 3.6.3.19 | malE and malF and malG and malK | -
Maltose transport via PEP:Pyr PTS (periplasm) | Maltose [periplasm] + Phosphoenolpyruvate [cytosol] => Maltose 6'-phosphate [cytosol] + Pyruvate [cytosol] | several | - | crr and malX and ptsH and ptsI | -
Mannose-6-phosphate transport via phosphate antiport (periplasm) | D-Mannose 6-phosphate [periplasm] + 2 Phosphate [cytosol] => D-Mannose 6-phosphate [cytosol] + 2 Phosphate [periplasm] | several | - | uhpT | -
2-O-alpha-mannosyl-D-glycerate transport via PEP:Pyr PTS (periplasm) | 2(alpha-D-Mannosyl)-D-glycerate [periplasm] + Phosphoenolpyruvate [cytosol] => 2(alpha-D-Mannosyl-6-phosphate)-D-glycerate [cytosol] + Pyruvate [cytosol] | several | - | mngA and ptsH and ptsI | -
D-mannose transport via PEP:Pyr PTS (periplasm) | D-Mannose [periplasm] + Phosphoenolpyruvate [cytosol] => D-Mannose 6-phosphate [cytosol] + Pyruvate [cytosol] | several | - | manX and manY and manZ and ptsH and ptsI | -
L-lactate reversible transport via proton symport (periplasm) | H+ [periplasm] + L-Lactate [periplasm] <=> H+ [cytosol] + L-Lactate [cytosol] | several | - | yghK | -
L-alanyl-D-glutamate transport in via proton symport (periplasm) | L-alanine-D-glutamate [periplasm] + H+ [periplasm] => L-alanine-D-glutamate [cytosol] + H+ [cytosol] | several | - | ydgR or yhiP or yjdL or ybgH | -
Methanol reversible transport via diffusion (periplasm) | Methanol [periplasm] <=> Methanol [cytosol] | several | - | none (spontaneous) | -
L-alanyl-L-glutamate transport in via proton symport (periplasm) | L-alanine-L-glutamate [periplasm] + H+ [periplasm] => L-alanine-L-glutamate [cytosol] + H+ [cytosol] | several | - | ydgR or yhiP or yjdL or ybgH | -
D-methionine transport via ABC system (periplasm) | ATP [cytosol] + H2O [cytosol] + D-Methionine [periplasm] => ADP [cytosol] + H+ [cytosol] + D-Methionine [cytosol] + Phosphate [cytosol] | several | - | metI and metN and metQ | -
L-methionine S-oxide transport via ABC system (periplasm) | ATP [cytosol] + H2O [cytosol] + L-Methionine Sulfoxide [periplasm] => ADP [cytosol] + H+ [cytosol] + L-Methionine Sulfoxide [cytosol] + Phosphate [cytosol] | several | - | - | -
L-methionine R-oxide transport via ABC system (periplasm) | ATP [cytosol] + H2O [cytosol] + L-methionine-R-sulfoxide [periplasm] => ADP [cytosol] + H+ [cytosol] + L-methionine-R-sulfoxide [cytosol] + Phosphate [cytosol] | several | - | - | -
Mannitol transport via PEP:Pyr PTS (periplasm) | D-Mannitol [periplasm] + Phosphoenolpyruvate [cytosol] => D-Mannitol 1-phosphate [cytosol] + Pyruvate [cytosol] | several | - | mtlA and ptsH and ptsI | -
L-methionine transport via ABC system (periplasm) | ATP [cytosol] + H2O [cytosol] + L-Methionine [periplasm] => ADP [cytosol] + H+ [cytosol] + L-Methionine [cytosol] + Phosphate [cytosol] | several | - | metI and metN and metQ | -
Manganese (Mn+2) transport in via proton symport (periplasm) | H+ [periplasm] + Manganese [periplasm] => H+ [cytosol] + Manganese [cytosol] | several | - | mntH | -
Methanesulfonate transport via ABC system (periplasm) | ATP [cytosol] + H2O [cytosol] + Methanesulfonate [periplasm] => ADP [cytosol] + H+ [cytosol] + Methanesulfonate [cytosol] + Phosphate [cytosol] | several | - | ssuA and ssuB and ssuC | -
Nicotinic acid uptake (periplasm) | Nicotinate [periplasm] => Nicotinate [cytosol] | several | - | - | -
L-leucine transport via ABC system (periplasm) | ATP [cytosol] + H2O [cytosol] + L-Leucine [periplasm] => ADP [cytosol] + H+ [cytosol] + L-Leucine [cytosol] + Phosphate [cytosol] | several | - | (livF and livG and livH and livJ and livM) or (livF and livG and livH and livK and livM) | -
NMN permease (periplasm) | NMN [periplasm] => NMN [cytosol] | several | - | pnuC | -
NMN transport via NMN glycohydrolase (periplasm) | H2O [cytosol] + NMN [periplasm] => H+ [cytosol] + Nicotinamide [cytosol] + Alpha-D-Ribose 5-phosphate [cytosol] | several | 3.2.2.14 | - | -
Phosphatidate transport via ABC system (n-C18:1, periplasm) | ATP [cytosol] + H2O [cytosol] + 1,2-dioctadec-11-enoyl-sn-glycerol 3-phosphate [cytosol] => ADP [cytosol] + H+ [cytosol] + 1,2-dioctadec-11-enoyl-sn-glycerol 3-phosphate [periplasm] + Phosphate [cytosol] | several | - | msbA | -
Phenylacetaldehyde reversible transport via proton symport (periplasm) | H+ [periplasm] + Phenylacetaldehyde [periplasm] <=> H+ [cytosol] + Phenylacetaldehyde [cytosol] | several | - | - | -
Phosphatidylethanolamine transport via ABC system (n-C12:0, periplasm) | ATP [cytosol] + H2O [cytosol] + Phosphatidylethanolamine (didodecanoyl, n-C12:0) [cytosol] => ADP [cytosol] + H+ [cytosol] + Phosphatidylethanolamine (didodecanoyl, n-C12:0) [periplasm] + Phosphate [cytosol] | several | - | msbA | -
Phosphatidylethanolamine transport via ABC system (n-C14:0, periplasm) | ATP [cytosol] + H2O [cytosol] + Phosphatidylethanolamine (ditetradecanoyl, n-C14:0) [cytosol] => ADP [cytosol] + H+ [cytosol] + Phosphatidylethanolamine (ditetradecanoyl, n-C14:0) [periplasm] + Phosphate [cytosol] | several | - | msbA | -
Phosphatidylethanolamine transport via ABC system (n-C14:1, periplasm) | ATP [cytosol] + H2O [cytosol] + Phosphatidylethanolamine (ditetradec-7-enoyl, n-C14:1) [cytosol] => ADP [cytosol] + H+ [cytosol] + Phosphatidylethanolamine (ditetradec-7-enoyl, n-C14:1) [periplasm] + Phosphate [cytosol] | several | - | msbA | -
Phosphatidylethanolamine transport via ABC system (n-C16:0, periplasm) | ATP [cytosol] + H2O [cytosol] + Phosphatidylethanolamine (dihexadecanoyl, n-C16:0) [cytosol] => ADP [cytosol] + H+ [cytosol] + Phosphatidylethanolamine (dihexadecanoyl, n-C16:0) [periplasm] + Phosphate [cytosol] | several | - | msbA | -
Phosphatidylethanolamine transport via ABC system (n-C16:1, periplasm) | ATP [cytosol] + H2O [cytosol] + Phosphatidylethanolamine (dihexadec-9enoyl, n-C16:1) [cytosol] => ADP [cytosol] + H+ [cytosol] + Phosphatidylethanolamine (dihexadec-9enoyl, n-C16:1) [periplasm] + Phosphate [cytosol] | several | - | msbA | -
Phosphatidylethanolamine transport via ABC system (n-C18:0, periplasm) | ATP [cytosol] + H2O [cytosol] + Phosphatidylethanolamine (dioctadecanoyl, n-C18:0) [cytosol] => ADP [cytosol] + H+ [cytosol] + Phosphatidylethanolamine (dioctadecanoyl, n-C18:0) [periplasm] + Phosphate [cytosol] | several | - | msbA | -
Phosphatidylethanolamine transport via ABC system (n-C18:1, periplasm) | ATP [cytosol] + H2O [cytosol] + Phosphatidylethanolamine (dioctadec-11-enoyl, n-C18:1) [cytosol] => ADP [cytosol] + H+ [cytosol] + Phosphatidylethanolamine (dioctadec-11-enoyl, n-C18:1) [periplasm] + Phosphate [cytosol] | several | - | msbA | -
Phosphatidylglycerophosphate transport via ABC system (n-C12:0, periplasm) | ATP [cytosol] + H2O [cytosol] + Phosphatidylglycerophosphate (didodecanoyl, n-C12:0) [cytosol] => ADP [cytosol] + H+ [cytosol] + Phosphatidylglycerophosphate (didodecanoyl, n-C12:0) [periplasm] + Phosphate [cytosol] | several | - | msbA | -
Phosphatidylglycerophosphate transport via ABC system (n-C14:0, periplasm) | ATP [cytosol] + H2O [cytosol] + Phosphatidylglycerophosphate (ditetradecanoyl, n-C14:0) [cytosol] => ADP [cytosol] + H+ [cytosol] + Phosphatidylglycerophosphate (ditetradecanoyl, n-C14:0) [periplasm] + Phosphate [cytosol] | several | - | msbA | -
Phosphatidylglycerophosphate transport via ABC system (n-C14:1, periplasm) | ATP [cytosol] + H2O [cytosol] + Phosphatidylglycerophosphate (ditetradec-7-enoyl, n-C14:1) [cytosol] => ADP [cytosol] + H+ [cytosol] + Phosphatidylglycerophosphate (ditetradec-7-enoyl, n-C14:1) [periplasm] + Phosphate [cytosol] | several | - | msbA | -
Phosphatidylglycerophosphate transport via ABC system (n-C16:0, periplasm) | ATP [cytosol] + H2O [cytosol] + Phosphatidylglycerophosphate (dihexadecanoyl, n-C16:0) [cytosol] => ADP [cytosol] + H+ [cytosol] + Phosphatidylglycerophosphate (dihexadecanoyl, n-C16:0) [periplasm] + Phosphate [cytosol] | several | - | msbA | -
Phosphatidylglycerophosphate transport via ABC system (n-C16:1, periplasm) | ATP [cytosol] + H2O [cytosol] + Phosphatidylglycerophosphate (dihexadec-9-enoyl, n-C16:1) [cytosol] => ADP [cytosol] + H+ [cytosol] + Phosphatidylglycerophosphate (dihexadec-9-enoyl, n-C16:1) [periplasm] + Phosphate [cytosol] | several | - | msbA | -
Phosphatidylglycerophosphate transport via ABC system (n-C18:0, periplasm) | ATP [cytosol] + H2O [cytosol] + Phosphatidylglycerophosphate (dioctadecanoyl, n-C18:0) [cytosol] => ADP [cytosol] + H+ [cytosol] + Phosphatidylglycerophosphate (dioctadecanoyl, n-C18:0) [periplasm] + Phosphate [cytosol] | several | - | msbA | -
Phosphatidylglycerophosphate transport via ABC system (n-C18:1, periplasm) | ATP [cytosol] + H2O [cytosol] + Phosphatidylglycerophosphate (dioctadec-11-enoyl, n-C18:1) [cytosol] => ADP [cytosol] + H+ [cytosol] + Phosphatidylglycerophosphate (dioctadec-11-enoyl, n-C18:1) [periplasm] + Phosphate [cytosol] | several | - | msbA | -
Phosphatidylglycerol transport via ABC system (n-C12:0, periplasm) | ATP [cytosol] + H2O [cytosol] + Phosphatidylglycerol (didodecanoyl, n-C12:0) [cytosol] => ADP [cytosol] + H+ [cytosol] + Phosphatidylglycerol (didodecanoyl, n-C12:0) [periplasm] + Phosphate [cytosol] | several | - | msbA | -
Phosphatidylglycerol transport via ABC system (n-C14:0, periplasm) | ATP [cytosol] + H2O [cytosol] + Phosphatidylglycerol (ditetradecanoyl, n-C14:0) [cytosol] => ADP [cytosol] + H+ [cytosol] + Phosphatidylglycerol (ditetradecanoyl, n-C14:0) [periplasm] + Phosphate [cytosol] | several | - | msbA | -
Phosphatidylglycerol transport via ABC system (n-C14:1, periplasm) | ATP [cytosol] + H2O [cytosol] + Phosphatidylglycerol (ditetradec-7-enoyl, n-C14:1) [cytosol] => ADP [cytosol] + H+ [cytosol] + Phosphatidylglycerol (ditetradec-7-enoyl, n-C14:1) [periplasm] + Phosphate [cytosol] | several | - | msbA | -
Phosphatidylglycerol transport via ABC system (n-C16:0, periplasm) | ATP [cytosol] + H2O [cytosol] + Phosphatidylglycerol (dihexadecanoyl, n-C16:0) [cytosol] => ADP [cytosol] + H+ [cytosol] + Phosphatidylglycerol (dihexadecanoyl, n-C16:0) [periplasm] + Phosphate [cytosol] | several | - | msbA | -
Phosphatidylglycerol transport via ABC system (n-C16:1, periplasm) | ATP [cytosol] + H2O [cytosol] + Phosphatidylglycerol (dihexadec-9-enoyl, n-C16:1) [cytosol] => ADP [cytosol] + H+ [cytosol] + Phosphatidylglycerol (dihexadec-9-enoyl, n-C16:1) [periplasm] + Phosphate [cytosol] | several | - | msbA | -
Phosphatidylglycerol transport via ABC system (n-C18:0, periplasm) | ATP [cytosol] + H2O [cytosol] + Phosphatidylglycerol (dioctadecanoyl, n-C18:0) [cytosol] => ADP [cytosol] + H+ [cytosol] + Phosphatidylglycerol (dioctadecanoyl, n-C18:0) [periplasm] + Phosphate [cytosol] | several | - | msbA | -
Phosphatidylglycerol transport via ABC system (n-C18:1, periplasm) | ATP [cytosol] + H2O [cytosol] + Phosphatidylglycerol (dioctadec-11-enoyl, n-C18:1) [cytosol] => ADP [cytosol] + H+ [cytosol] + Phosphatidylglycerol (dioctadec-11-enoyl, n-C18:1) [periplasm] + Phosphate [cytosol] | several | - | msbA | -
Protoheme transport via ABC system (periplasm) | ATP [cytosol] + H2O [cytosol] + Protoheme [cytosol] => ADP [cytosol] + H+ [cytosol] + Protoheme [periplasm] + Phosphate [cytosol] | several | 3.6.3.41 | ccmA and ccmB and ccmC and ccmD and ccmE | -
L-phenylalanine reversible transport via proton symport (periplasm) | H+ [periplasm] + L-Phenylalanine [periplasm] <=> H+ [cytosol] + L-Phenylalanine [cytosol] | several | - | yddG or aroP or pheP | -
3-phenylpropionate transport via proton symport, reversible (periplasm) | H+ [periplasm] + Phenylpropanoate [periplasm] <=> H+ [cytosol] + Phenylpropanoate [cytosol] | several | - | hcaT | -
Pantothenate sodium symporter (periplasm) | Sodium [periplasm] + (R)-Pantothenate [periplasm] => Sodium [cytosol] + (R)-Pantothenate [cytosol] | several | - | panF | -
Propanal transport via channel (periplasm) | Propanal [cytosol] <=> Propanal [periplasm] | several | - | - | -
L-Prolinylglycine (Pro-Gly) transport via ABC system (periplasm) | ATP [cytosol] + H2O [cytosol] + L-Prolinylglycine [periplasm] => ADP [cytosol] + H+ [cytosol] + Phosphate [cytosol] + L-Prolinylglycine [cytosol] | several | - | dppA and dppB and dppC and dppD and dppF | -
Na+/Propionate symporter (periplasm) | Sodium [periplasm] + Propionate (n-C3:0) [periplasm] => Sodium [cytosol] + Propionate (n-C3:0) [cytosol] | several | - | putP | -
L-proline transport via ABC system (periplasm) | ATP [cytosol] + H2O [cytosol] + L-Proline [periplasm] => ADP [cytosol] + H+ [cytosol] + Phosphate [cytosol] + L-Proline [cytosol] | several | - | proV and proW and proX | -
L-proline reversible transport via proton symport (periplasm) | H+ [periplasm] + L-Proline [periplasm] <=> H+ [cytosol] + L-Proline [cytosol] | several | - | proP | -
Na+/Proline-L symporter (periplasm) | Sodium [periplasm] + L-Proline [periplasm] => Sodium [cytosol] + L-Proline [cytosol] | several | - | putP | -
Psicoselysine transport via proton symport (periplasm) | H+ [periplasm] + Psicoselysine [periplasm] => H+ [cytosol] + Psicoselysine [cytosol] | several | - | frlA | -
Putrescine transport via ABC system (periplasm) | ATP [cytosol] + H2O [cytosol] + Putrescine [periplasm] => ADP [cytosol] + H+ [cytosol] + Phosphate [cytosol] + Putrescine [cytosol] | several | 3.6.3.31 | (potF and potG and potH and potI) or (potA and potB and potC and potD) or (ydcS and ydcT and ydcU and ydcV) | -
Putrescine/ornithine antiporter (periplasm) | Ornithine [cytosol] + Putrescine [periplasm] <=> Ornithine [periplasm] + Putrescine [cytosol] | several | - | potE | -
Arginine/ornithine antiporter (periplasm) | L-Arginine [periplasm] + Ornithine [cytosol] <=> L-Arginine [cytosol] + Ornithine [periplasm] | several | - | ydgI | -
Arginine/agmatine antiport (periplasm) | Agmatine [cytosol] + L-Arginine [periplasm] <=> Agmatine [periplasm] + L-Arginine [cytosol] | several | - | adiC | -
L-arginine transport out via proton antiport (cytoplasm to periplasm) | L-Arginine [cytosol] + H+ [periplasm] => L-Arginine [periplasm] + H+ [cytosol] | several | - | argO | -
L-arginine transport via ABC system (periplasm) | L-Arginine [periplasm] + ATP [cytosol] + H2O [cytosol] => ADP [cytosol] + L-Arginine [cytosol] + H+ [cytosol] + Phosphate [cytosol] | several | 3.6.3.21 | (argT and hisM and hisP and hisQ) or (artI and artJ and artM and artP and artQ) | -
Ornithine transport via ABC system (periplasm) | ATP [cytosol] + H2O [cytosol] + Ornithine [periplasm] => ADP [cytosol] + H+ [cytosol] + Ornithine [cytosol] + Phosphate [cytosol] | several | 3.6.3.21 | argT and hisM and hisP and hisQ | -
Putrescine transport in via proton symport | H+ [periplasm] + Putrescine [periplasm] => H+ [cytosol] + Putrescine [cytosol] | several | - | puuP or potE | -
Pyridoxamine import | Pyridoxamine [periplasm] => Pyridoxamine [cytosol] | several | - | - | -
Orotate transport via proton symport (2 H) (periplasm) | 2 H+ [periplasm] + Orotate [periplasm] => 2 H+ [cytosol] + Orotate [cytosol] | several | - | dctA | -
Pyridoxine import | Pyridoxine [periplasm] => Pyridoxine [cytosol] | several | - | - | -
Pyridoxal import | Pyridoxal [periplasm] => Pyridoxal [cytosol] | several | - | - | -
Quinate transport (periplasm) | Quinate [periplasm] <=> Quinate [cytosol] | several | - | - | -
Taurine transport via ABC system (periplasm) | ATP [cytosol] + H2O [cytosol] + Taurine [periplasm] => ADP [cytosol] + H+ [cytosol] + Phosphate [cytosol] + Taurine [cytosol] | several | 3.6.3.36 | tauA and tauB and tauC | -
Thiol:disulfide reductase (DsbC) | Protein disulfide isomerase II (oxidized) [periplasm] + Fused thiol:disulfide interchange protein (reduced) [cytosol] => Protein disulfide isomerase II (reduced) [periplasm] + Fused thiol:disulfide interchange protein (oxidized) [cytosol] | several | - | dsbC and dipZ | -
Thiol:disulfide reductase (DsbG) | Fused thiol:disulfide interchange protein (reduced) [cytosol] + Periplasmic disulfide isomerase/thiol-disulphide oxidase (oxidized) [periplasm] => Fused thiol:disulfide interchange protein (oxidized) [cytosol] + Periplasmic disulfide isomerase/thiol-disulphide oxidase (reduced) [periplasm] | several | - | dipZ and dsbG | -
Phosphatidate transport via ABC system (n-C12:0, periplasm) | ATP [cytosol] + H2O [cytosol] + 1,2-didodecanoyl-sn-glycerol 3-phosphate [cytosol] => ADP [cytosol] + H+ [cytosol] + 1,2-didodecanoyl-sn-glycerol 3-phosphate [periplasm] + Phosphate [cytosol] | several | - | msbA | -
Sucrose transport via PEP:Pyr  (periplasm) | Phosphoenolpyruvate [cytosol] + Sucrose [periplasm] => Pyruvate [cytosol] + Sucrose 6-phosphate [cytosol] | several | - | crr and murP and ptsH and ptsI | -
Sulfoacetate transport via ABC system (periplasm) | ATP [cytosol] + H2O [cytosol] + Sulfoacetate [periplasm] => ADP [cytosol] + H+ [cytosol] + Phosphate [cytosol] + Sulfoacetate [cytosol] | several | - | ssuA and ssuB and ssuC | -
Phosphatidate transport via ABC system (n-C14:0, periplasm) | ATP [cytosol] + H2O [cytosol] + 1,2-ditetradecanoyl-sn-glycerol 3-phosphate [cytosol] => ADP [cytosol] + H+ [cytosol] + 1,2-ditetradecanoyl-sn-glycerol 3-phosphate [periplasm] + Phosphate [cytosol] | several | - | msbA | -
Thymidine transport in via proton symport (periplasm) | H+ [periplasm] + Thymidine [periplasm] => H+ [cytosol] + Thymidine [cytosol] | several | - | nupC or nupG | -
Thymidine transport in via proton symport (periplasm) | H+ [periplasm] + Thymidine [periplasm] <=> H+ [cytosol] + Thymidine [cytosol] | several | - | xapB | -
Thiamine transport via ABC system (periplasm) | ATP [cytosol] + H2O [cytosol] + Thiamin [periplasm] => ADP [cytosol] + H+ [cytosol] + Phosphate [cytosol] + Thiamin [cytosol] | several | - | tbpA and thiP and thiQ | -
Phosphatidate transport via ABC system (n-C14:1, periplasm) | ATP [cytosol] + H2O [cytosol] + 1,2-ditetradec-7-enoyl-sn-glycerol 3-phosphate [cytosol] => ADP [cytosol] + H+ [cytosol] + 1,2-ditetradec-7-enoyl-sn-glycerol 3-phosphate [periplasm] + Phosphate [cytosol] | several | - | msbA | -
Phosphatidate transport via ABC system (n-C16:0, periplasm) | ATP [cytosol] + H2O [cytosol] + 1,2-dihexadecanoyl-sn-glycerol 3-phosphate [cytosol] => ADP [cytosol] + H+ [cytosol] + 1,2-dihexadecanoyl-sn-glycerol 3-phosphate [periplasm] + Phosphate [cytosol] | several | - | msbA | -
D-tartrate transport via proton symport (3 H) (periplasm) | 3 H+ [periplasm] + D-tartrate [periplasm] => 3 H+ [cytosol] + D-tartrate [cytosol] | several | - | dcuB | -
Phosphatidate transport via ABC system (n-C16:1, periplasm) | ATP [cytosol] + H2O [cytosol] + 1,2-dihexadec-9-enoyl-sn-glycerol 3-phosphate [cytosol] => ADP [cytosol] + H+ [cytosol] + 1,2-dihexadec-9-enoyl-sn-glycerol 3-phosphate [periplasm] + Phosphate [cytosol] | several | - | msbA | -
Phosphatidate transport via ABC system (n-C18:0, periplasm) | ATP [cytosol] + H2O [cytosol] + 1,2-dioctadecanoyl-sn-glycerol 3-phosphate [cytosol] => ADP [cytosol] + H+ [cytosol] + 1,2-dioctadecanoyl-sn-glycerol 3-phosphate [periplasm] + Phosphate [cytosol] | several | - | msbA | -
Thymine transport out via proton antiport (periplasm) | H+ [periplasm] + Thymine [cytosol] => H+ [cytosol] + Thymine [periplasm] | several | - | - | -
Trehalose transport via PEP:Pyr PTS (periplasm) | Phosphoenolpyruvate [cytosol] + Trehalose [periplasm] => Pyruvate [cytosol] + Alpha,alpha'-Trehalose 6-phosphate [cytosol] | several | 2.7.1.69 | crr and ptsH and ptsI and treB | -
L-tryptophan reversible transport via proton symport (periplasm) | H+ [periplasm] + L-Tryptophan [periplasm] <=> H+ [cytosol] + L-Tryptophan [cytosol] | several | - | mtr or tnaB or yddG or aroP | -
Xanthine transport in via proton symport (periplasm) | H+ [periplasm] + Xanthine [periplasm] => H+ [cytosol] + Xanthine [cytosol] | several | - | yicE or ygfO | -
Xanthine reversible transport (periplasm) | Xanthine [periplasm] <=> Xanthine [cytosol] | several | - | - | -
Xanthosine transport via proton symport (periplasm) | H+ [periplasm] + Xanthosine [periplasm] <=> H+ [cytosol] + Xanthosine [cytosol] | several | - | xapB | -
L-tyrosine reversible transport via proton symport (periplasm) | H+ [periplasm] + L-Tyrosine [periplasm] <=> H+ [cytosol] + L-Tyrosine [cytosol] | several | - | yddG or tyrP or aroP or pheP | -
L-xylulose transport in via proton symport (periplasm) | H+ [periplasm] + L-Xylulose [periplasm] => H+ [cytosol] + L-Xylulose [cytosol] | several | - | yiaM and yiaN and yiaO | -
D-xylose transport via ABC system (periplasm) | ATP [cytosol] + H2O [cytosol] + D-Xylose [periplasm] => ADP [cytosol] + H+ [cytosol] + Phosphate [cytosol] + D-Xylose [cytosol] | several | - | xylF and xylG and xylH | -
D-xylose transport in via proton symport (periplasm) | H+ [periplasm] + D-Xylose [periplasm] => H+ [cytosol] + D-Xylose [cytosol] | several | - | xylE | -
Hexanoate transport via proton symport, reversible (periplasm) | H+ [periplasm] + Hexanoate (n-C6:0) [periplasm] <=> H+ [cytosol] + Hexanoate (n-C6:0) [cytosol] | several | - | - | -
4-hydroxy-L-threonine transport | 4-Hydroxy-L-threonine [periplasm] + H+ [periplasm] <=> 4-Hydroxy-L-threonine [cytosol] + H+ [cytosol] | several | - | tdcC | -
1-deoxy-d-xyluose transport | 1-deoxy-D-xylulose [periplasm] + H+ [periplasm] => 1-deoxy-D-xylulose [cytosol] + H+ [cytosol] | several | - | - | -
Uracil transport in via proton symport (periplasm) | H+ [periplasm] + Uracil [periplasm] => H+ [cytosol] + Uracil [cytosol] | several | - | uraA | -
Uracil transport in via proton symport (periplasm) | H+ [periplasm] + Uracil [periplasm] <=> H+ [cytosol] + Uracil [cytosol] | several | - | rutG | -
Urea transport via facilitate diffusion (periplasm) | Urea [periplasm] <=> Urea [cytosol] | several | - | glpF | -
Uridine transport in via proton symport (periplasm) | H+ [periplasm] + Uridine [periplasm] => H+ [cytosol] + Uridine [cytosol] | several | - | nupC or nupG | -
Uridine transport in via proton symport (periplasm) | H+ [periplasm] + Uridine [periplasm] <=> H+ [cytosol] + Uridine [cytosol] | several | - | xapB | -
L-valine transport via ABC system (periplasm) | ATP [cytosol] + H2O [cytosol] + L-Valine [periplasm] => ADP [cytosol] + H+ [cytosol] + Phosphate [cytosol] + L-Valine [cytosol] | several | - | livF and livG and livH and livJ and livM | -
L-valine reversible transport via proton symport (periplasm) | H+ [periplasm] + L-Valine [periplasm] <=> H+ [cytosol] + L-Valine [cytosol] | several | - | brnQ or (ygaH and ygaZ) | -
N-Acetyl-D-galactosamine transport via PEP:Pyr PTS  (periplasm) | N-Acetyl-D-galactosamine [periplasm] + Phosphoenolpyruvate [cytosol] => N Acetyl D galactosamine 6 phosphate [cytosol] + Pyruvate [cytosol] | several | - | agaV and EC55989_3552 and EC55989_3553 and EC55989_3554 and agaA | -
L-arabinose transport via ABC system (periplasm) | L-Arabinose [periplasm] + ATP [cytosol] + H2O [cytosol] => ADP [cytosol] + L-Arabinose [cytosol] + H+ [cytosol] + Phosphate [cytosol] | several | 3.6.3.17 | araF and araG and araH | -
L-arabinose transport via proton symport (periplasm) | L-Arabinose [periplasm] + H+ [periplasm] <=> L-Arabinose [cytosol] + H+ [cytosol] | several | - | araE | -
L-arabinose transport via proton antiport (periplasm) | L-Arabinose [cytosol] + H+ [periplasm] => L-Arabinose [periplasm] + H+ [cytosol] | several | - | ydeA | -
Lysine/Cadaverine antiporter (periplasm) | 1,5-Diaminopentane [cytosol] + H+ [periplasm] + L-Lysine [periplasm] => 1,5-Diaminopentane [periplasm] + H+ [cytosol] + L-Lysine [cytosol] | several | - | cadB | -
L-lysine transport out via proton antiport (cytoplasm to periplasm) | H+ [periplasm] + L-Lysine [cytosol] => H+ [cytosol] + L-Lysine [periplasm] | several | - | argO | -
L-lysine transport via ABC system (periplasm) | ATP [cytosol] + H2O [cytosol] + L-Lysine [periplasm] => ADP [cytosol] + H+ [cytosol] + L-Lysine [cytosol] + Phosphate [cytosol] | several | 3.6.3.21 | argT and hisM and hisP and hisQ | -
L-lysine transport in via proton symport (periplasm) | H+ [periplasm] + L-Lysine [periplasm] => H+ [cytosol] + L-Lysine [cytosol] | several | - | lysP | -
Citrate transport out via proton antiport (periplasm) | Citrate [cytosol] + H+ [periplasm] => Citrate [periplasm] + H+ [cytosol] | several | - | - | -
Citrate transport via succinate antiport (periplasm) | Citrate [periplasm] + Succinate [cytosol] => Citrate [cytosol] + Succinate [periplasm] | several | - | citT | -
Succinate transport via proton symport (2 H) (periplasm) | 2 H+ [periplasm] + Succinate [periplasm] => 2 H+ [cytosol] + Succinate [cytosol] | several | - | dctA | -
Succinate:aspartate antiporter (periplasm) | L-Aspartate [periplasm] + Succinate [cytosol] => L-Aspartate [cytosol] + Succinate [periplasm] | several | - | dcuA or dcuB or dcuC | - Closed in the default model.
Succintate transport via proton symport (3 H) (periplasm) | 3 H+ [periplasm] + Succinate [periplasm] => 3 H+ [cytosol] + Succinate [cytosol] | several | - | dcuB or dcuA | -
Succinate transport out via proton antiport (periplasm) | H+ [periplasm] + Succinate [cytosol] => H+ [cytosol] + Succinate [periplasm] | several | - | - | -
Tartrate/succinate antiporter (periplasm) | Succinate [cytosol] + L-tartrate [periplasm] <=> Succinate [periplasm] + L-tartrate [cytosol] | several | - | ygjE | -
Succinate:fumarate antiporter (periplasm) | Fumarate [periplasm] + Succinate [cytosol] => Fumarate [cytosol] + Succinate [periplasm] | several | - | dcuB or dcuC or dcuA | - Closed in the default model.
Succinate:malate antiporter (periplasm) | L-Malate [periplasm] + Succinate [cytosol] => L-Malate [cytosol] + Succinate [periplasm] | several | - | dcuA or dcuB or dcuC | - Closed in the default model.
L-malate transport out via proton antiport (periplasm) | H+ [periplasm] + L-Malate [cytosol] => H+ [cytosol] + L-Malate [periplasm] | several | - | - | -
Malate transport via proton symport (2 H) (periplasm) | 2 H+ [periplasm] + L-Malate [periplasm] => 2 H+ [cytosol] + L-Malate [cytosol] | several | - | dctA | -
Malate transport via proton symport (3 H) (periplasm) | 3 H+ [periplasm] + L-Malate [periplasm] => 3 H+ [cytosol] + L-Malate [cytosol] | several | - | dcuB or dcuA | -
Succinate:D-tartrate antiporter (periplasm) | Succinate [cytosol] + D-tartrate [periplasm] => Succinate [periplasm] + D-tartrate [cytosol] | several | - | dcuB | - Closed in the default model.
D-carnitine transport via ABC system (periplasm) | ATP [cytosol] + D-Carnitine [periplasm] + H2O [cytosol] => ADP [cytosol] + D-Carnitine [cytosol] + H+ [cytosol] + Phosphate [cytosol] | several | - | proV and proW and proX | -
D-carnitine outward transport (H+ antiport) | D-Carnitine [periplasm] + H+ [periplasm] <=> D-Carnitine [cytosol] + H+ [cytosol] | several | - | proP | -
L-carnitine/D-carnitine antiporter (periplasm) | D-Carnitine [cytosol] + L-Carnitine [periplasm] => D-Carnitine [periplasm] + L-Carnitine [cytosol] | several | - | caiT | -
L-cysteine export via ABC system (cytoplasm to periplasm) | ATP [cytosol] + L-Cysteine [cytosol] + H2O [cytosol] => ADP [cytosol] + L-Cysteine [periplasm] + H+ [cytosol] + Phosphate [cytosol] | several | 3.6.3.21 | cydC and cydD | -
L-cysteine uptake via ABC system (periplasm) | ATP [cytosol] + L-Cysteine [periplasm] + H2O [cytosol] => ADP [cytosol] + L-Cysteine [cytosol] + H+ [cytosol] + Phosphate [cytosol] | several | 3.6.3.21 | - | -
L-cysteine export via facilitated transport | L-Cysteine [cytosol] => L-Cysteine [periplasm] | several | - | yfiK or eamA | -
Formate transport via proton symport (uptake only, periplasm) | Formate [periplasm] + H+ [periplasm] => Formate [cytosol] + H+ [cytosol] | several | - | focA or focB | -
Formate transport via diffusion (cytoplasm to periplasm) | Formate [cytosol] => Formate [periplasm] | several | - | focA or focB | -
Glutathione export via ABC system (cytoplasm to periplasm) | ATP [cytosol] + Reduced glutathione [cytosol] + H2O [cytosol] => ADP [cytosol] + Reduced glutathione [periplasm] + H+ [cytosol] + Phosphate [cytosol] | several | - | cydC and cydD | -
Reduced glutathione via ABC system (periplasm) | ATP [cytosol] + Reduced glutathione [periplasm] + H2O [cytosol] => ADP [cytosol] + Reduced glutathione [cytosol] + H+ [cytosol] + Phosphate [cytosol] | several | - | yliA and yliB and yliC and yliD | -
Melibiose transport in via symport (periplasm) | H+ [periplasm] + Melibiose [periplasm] => H+ [cytosol] + Melibiose [cytosol] | several | - | melB | -
Melibiose transport in via antiport (periplasm) | H+ [periplasm] + Melibiose [cytosol] => H+ [cytosol] + Melibiose [periplasm] | several | - | ydeA | -
Lactose transport via proton aniport (periplasm) | H+ [periplasm] + Lactose [cytosol] => H+ [cytosol] + Lactose [periplasm] | several | - | setB or setA or ydeA | -
Lactose transport via proton symport (periplasm) | H+ [periplasm] + Lactose [periplasm] <=> H+ [cytosol] + Lactose [cytosol] | several | - | lacY | -
Spermidine transport via ABC system (periplasm) | ATP [cytosol] + H2O [cytosol] + Spermidine [periplasm] => ADP [cytosol] + H+ [cytosol] + Phosphate [cytosol] + Spermidine [cytosol] | several | 3.6.3.31 | (potA and potB and potC and potD) or (ydcS and ydcT and ydcU and ydcV) | -
Spermidine transport out via proton antiport (periplasm) | H+ [periplasm] + Spermidine [cytosol] => H+ [cytosol] + Spermidine [periplasm] | several | - | mdtI and mdtJ | -
L-threonine transport via ABC system (periplasm) | ATP [cytosol] + H2O [cytosol] + L-Threonine [periplasm] => ADP [cytosol] + H+ [cytosol] + Phosphate [cytosol] + L-Threonine [cytosol] | several | - | livF and livG and livH and livJ and livM | -
L-threonine efflux transport via proton antiport (periplasm) | H+ [periplasm] + L-Threonine [cytosol] => H+ [cytosol] + L-Threonine [periplasm] | several | - | rhtA or rhtC | -
L-threonine reversible transport via proton symport (periplasm) | H+ [periplasm] + L-Threonine [periplasm] <=> H+ [cytosol] + L-Threonine [cytosol] | several | - | tdcC | -
L-threonine  via sodium symport (periplasm) | Sodium [periplasm] + L-Threonine [periplasm] => Sodium [cytosol] + L-Threonine [cytosol] | several | - | sstT | -
D-arabinose transport via proton antiport (periplasm) | D Arabinose [cytosol] + H+ [periplasm] => D Arabinose [periplasm] + H+ [cytosol] | several | - | ydeA | -
D-arabinose transport via proton symport (periplasm) | D Arabinose [periplasm] + H+ [periplasm] <=> D Arabinose [cytosol] + H+ [cytosol] | several | - | araE | -
D-arabinose transport via ABC system (periplasm) | D Arabinose [periplasm] + ATP [cytosol] + H2O [cytosol] => ADP [cytosol] + D Arabinose [cytosol] + H+ [cytosol] + Phosphate [cytosol] | several | - | araF and araG and araH | -

Subsystem: Transport, Inner Membrane